Pathway figure: The Alpha-oxidation process on the Beta-branched chain fatty acid (phytanic acid) to produce an Alpha-branched chain fatty acid (pristanic acid) which then can be activated and enter the Beta-oxidation pathway
Paper: A Review of Odd-Chain Fatty Acid Metabolism and the Role of Pentadecanoic Acid (C15:0) and Heptadecanoic Acid (C17:0) in Health and Disease. Benjamin Jenkins, et al. Molecules. 2015 Feb;20(2):2425-2444. PMC6272531, F3

Caption: The α-oxidation process on the β-branched chain fatty acid (phytanic acid) to produce an α-branched chain fatty acid (pristanic acid) which then can be activated and enter the β-oxidation pathway [].
